benzidine
Bos taurus, Comparative Toxicogenomics Database, MeSH C029876

Interactions in context:
- [LPO protein co-treated with Hydrogen Peroxide] results in increased metabolism of benzidine (PMID 15606142)
